Complex: CIN85 complex (BCAR1, CBL, CRK, GRB2, PIK3R1, SH3KBP1, SOS1)
Species: Homo sapiens
Database: CORUM
Description: The authors propose that CIN85 acts as a mediator to couple the c-Cbl signaling pathway with other pathways through its multiple protein complexes, thereby leading to their interplay.
Synonyms: CIN85 complex (CIN85, CRK, BCAR1, CBL, PIK3R1, GRB2, SOS1)
Functions: cell-cell signaling
Cell line: HeLa cells
Purification: coimmunoprecipitation
Reference: PMID 11071869

Subunits (7):
- PIK3R1 (phosphoinositide-3-kinase regulatory subunit 1): Phosphatidylinositol 3-kinase regulatory subunit alpha
- CRK (CRK proto-oncogene, adaptor protein): Adapter molecule crk
- SOS1 (SOS Ras/Rac guanine nucleotide exchange factor 1): Son of sevenless homolog 1
- GRB2 (growth factor receptor bound protein 2): Growth factor receptor-bound protein 2
- CBL (Cbl proto-oncogene): E3 ubiquitin-protein ligase CBL
- BCAR1 (BCAR1 scaffold protein, Cas family member): Breast cancer anti-estrogen resistance protein 1
- SH3KBP1 (SH3 domain containing kinase binding protein 1): SH3 domain-containing kinase-binding protein 1
